Reaction: NADH (MNXM10) + H(+) (MNXM1) + 4-oxocyclohexane-1-carboxylate (MNXM3868) = cis-4-hydroxycyclohexane-1-carboxylate (MNXM1410622) + NAD(+) (MNXM8)
Mass and charge balanced.
Compounds:
- NADH (MNXM10; chebi:57945), C21H27N7O14P2, charge -2, SMILES NC(=O)C1=CN([C@@H]2O[C@H](COP(=O)([O-])OP(=O)([O-])OC[C@H]3O[C@@H](N4C=NC5=C4N=CN=C5N)[C@H](O)[C@@H]3O)[C@@H](O)[C@H]2O)C=CC1
- H(+) (MNXM1; mnx:PROTON), H, charge 1, SMILES [H+]
- 4-oxocyclohexane-1-carboxylate (MNXM3868; chebi:15777), C7H9O3, charge -1, SMILES O=C1CCC(C(=O)[O-])CC1
- cis-4-hydroxycyclohexane-1-carboxylate (MNXM1410622; chebi:229701), C7H11O3, charge -1, SMILES O=C([O-])[C@H]1CC[C@@H](O)CC1
- NAD(+) (MNXM8; chebi:57540), C21H26N7O14P2, charge -1, SMILES NC(=O)C1=CC=C[N+]([C@@H]2O[C@H](COP(=O)([O-])OP(=O)([O-])OC[C@H]3O[C@@H](N4C=NC5=C4N=CN=C5N)[C@H](O)[C@@H]3O)[C@@H](O)[C@H]2O)=C1

The same reaction in each source database:
- KEGG: cis-4-Hydroxycyclohexane-1-carboxylate + NAD+ <=> 4-Oxocyclohexanecarboxylate + NADH + H+
- Rhea: cis-4-hydroxycyclohexane-1-carboxylate + NAD(+) = 4-oxocyclohexane-1-carboxylate + NADH + H(+)

Names: cis-4-hydroxycyclohexane-1-carboxylate:NAD+ 4-oxidoreductase; cis-4-hydroxycyclohexanecarboxylate dehydrogenase
EC numbers: 1.1.1.438 (cis-4-hydroxycyclohexanecarboxylate dehydrogenase)
Source identifiers: KEGG R13283, Rhea 79147
MetaNetX MNXR202979
